Pathway figure: Schema of the putative mechanisms by which myostatin may influence the function of bone cells
Paper: Myostatin inhibits osteoblastic differentiation by suppressing osteocyte-derived exosomal microRNA-218: A novel mechanism in muscle-bone communication. Yiwen Qin, et al. J Biol Chem. 2017 Jun 30;292(26):11021-11033. PMC5491785, F7
Possible Homo sapiens genes, matched automatically to the figure's text: DKK1, NFATC1, SMAD2
Possible Mus musculus genes, matched automatically to the figure's text: Mir218, Dkk1, Nfatc1

Caption: A schema of the putative mechanisms by which myostatin may influence the function of bone cells. Myostatin influences osteoblastic differentiation through the osteocyte and its release of exosomal miR-218 in a mechanism that involves the activation of SOST and its inhibition of the Wnt signaling pathway. Additionally, myostatin promotes RANKL production in osteocytes and, in turn, has the potential to increase osteoclast differentiation, activity, and viability. We note that myostatin has been recently reported to directly accelerate RANKL-mediated osteoclast formation by a mechanism through transcription factor Smad2-dependent regulation of NFATC1 (nuclear factor of activated T-cells; Ref. ). Whether there is a direct effect of myostatin on osteoblasts remains to be determined.
